Pathway figure: The mechanism of action of novel agents for the treatment of Ewing sarcoma (EwS)
Paper: New Approaches to Investigate Novel Agents in Ewing Sarcoma: A Report From the Children’s Oncology Group Bone Tumor Committee. Jessica D. Daley, et al. Pediatr Blood Cancer. 2025 Oct;72(10). PMC13092261, F2
Possible Homo sapiens genes, matched automatically to the figure's text: IL1RAP, STEAP2, STEAP1, TSC2, TSC1, RHEB, GSK3B, WEE1, ATR, APC

Caption: Schematic of the mechanism of action of novel agents for the treatment of Ewing sarcoma (EwS). Agents are listed corresponding to the proposed mechanism of action. (A) Receptor tyrosine kinase pathway. (B) Antibodies targeting the surfacesome. (C) WNT/Beta-catenin pathway. (D) EWS::FLI1-mediated transcriptional activation. (E) Gene transcription and epigenetic modification. (F) Replication stress. (G) Lipid, protein, and glucose metabolism. Created in BioRender. A. Clark (2025), https://BioRender.com/vsnvq0e
